FCGR2B
Organism: Homo sapiens
Protein name: Low affinity immunoglobulin gamma Fc region receptor II-b

Ligands in cell-cell communication lists:
- IGHG1+IGLC1: listed by Cellinker (via LIANA), ICELLNET (via LIANA), ICELLNET v2, LIANA consensus; Innate immune; PMID 10917521
- CRP (C-reactive protein): listed by ConnectomeDB2025; PMID 33790888
- FGL2 (Fibroleukin): listed by ConnectomeDB2025; PMID 38902261
- LGALS3 (Galectin-3): listed by NicheNet v1; predicted